# Acylcholine
KEGG compound C01777
Also called: Choline ester

Properties:
* Formula: C6H13NO2R

Reactions:
* Acylcholine + H2O <=> Choline + Carboxylate (R01029, EC 3.1.1.8)

Comment:
* Generic compound in reaction hierarchy

Cross-references:
* PubChem: 4908
* ChEBI: 35287
